Histidine
Homo sapiens, Comparative Toxicogenomics Database, MeSH D006639

Interactions in context:
- APP protein mutant form results in decreased abundance of Histidine (PMID 39172838)
- PF-06840003 inhibits the reaction [APP protein mutant form results in decreased abundance of Histidine] (PMID 39172838)
- [HDC protein binds to Pyridoxal Phosphate] which binds to and results in increased metabolism of Histidine (PMID 35151785)

Effects on cell and tissue processes:
- [bisphenol AF affects amino acid metabolic process] which results in decreased abundance of Histidine, in Hep G2 Cells (PMID 37094511)
- [Methotrexate affects amino acid metabolic process] which results in increased abundance of Histidine, in Lymphocytes, Cell Line, Tumor (PMID 36531023)
- [Ribavirin affects amino acid metabolic process] which results in decreased abundance of Histidine, in Lung, Cell Line, Tumor (PMID 36529159)
- [bisphenol F affects metabolic process] which affects the abundance of Histidine, in Colon (PMID 34774955)
- [[Polystyrenes results in increased abundance of Microplastics] which affects metabolic process] which results in increased abundance of Histidine, in Liver, Epithelial Cells, Cell Line, Transformed (PMID 38065500)
